L-ascorbate degradation in Arabidopsis thaliana (Mouse-ear cress)

Class: Cofactor degradation

Member: L-ascorbate oxidase, gene AAO (At5g21100), UniProt Q8LPL3, EC 1.10.3.3
  4 L-ascorbate + O2 = 4 monodehydro-L-ascorbate radical + 2 H2O [RHEA:30243] PMID:15883131
  Cofactors: Cu cation
  Location: Secreted
  Function: Ascorbate oxidase involved in a redox system involving ascorbic acid (AsA) (PubMed:15883131, PubMed:27255930). The oxidation of AsA represses responses to high salinity and oxidative stress conditions such as vegetative growth and seed production reductions (PubMed:15883131). Negative regulator of defense responses toward incompatible Turnip mosaic virus (TuMV strain UK1) by preventing jasmonic acid (JA)- dependent accumulation of ascorbic acid (AsA, AS) and dehydroascobic acid (DHA) (PubMed:27255930).
  Evidence for the pathway: experimental (PMID:15883131)
